# High-affinity gluconate transporter (gntP, Z5919, UniProt P0AC95); also called Gluconate permease 3, Gnt-III system

Organism: Escherichia coli K-12 MG1655
Location: Cell inner membrane; Multi-pass membrane protein
General function: Involved in gluconate transmembrane transporter activity
Specific function: High-affinity gluconate transporter with fairly broad specificity, including low affinity for glucuronate, several disaccharides, and some hexoses, but not glucose

## Gene Ontology
Component: cell part; membrane
Function: carboxylic acid transmembrane transporter activity; gluconate transmembrane transporter activity; monocarboxylic acid transmembrane transporter activity; organic acid transmembrane transporter activity; substrate-specific transmembrane transporter activity; transmembrane transporter activity; transporter activity
Process: carboxylic acid transport; establishment of localization; gluconate transport; monocarboxylic acid transport; organic acid transport; transport

## References
PMID 11258796, PMID 11206551